MTOR signaling pathway in astrocytes (simplified scheme)
Physiological and Pathological Role of mTOR Signaling in Astrocytes. Luise Hochmuth, et al. Neurochem Res. 2024 Dec 9;50(1). PMC11628441, F1

The mTOR signaling pathway in astrocytes (simplified scheme). mTOR is activated by a signaling cascade which includes positive and negative regulators. Downstream of mTOR, important targets like 4EBP and the kinase S6K1 are activated. Black arrows indicate activation, while red T-shaped lines indicate inhibitory interactions. 4EBP - eIF4E Binding Protein, Akt - Protein kinase B, D-2-HG - D-2-Hydroxyglutarate, HABP2 - Hyaluronan-binding protein 2, IDH– Isocitrate dehydrogenase, InsR– Insulin receptor, mTORC1– mammalian target of rapamycin complex 1, Mut - mutation, PAR1 - Protease-activated receptor 1, PI3K - Phosphoinositide 3-kinase, PTEN - Phosphatase and tensin homolog, Rheb - Ras homolog enriched in brain, RTKs - Receptor tyrosine kinases, S6K1 - Ribosomal protein S6 kinase beta-1, TSC1/2 - Tuberous sclerosis complex 1 / 2. Created in BioRender. Hirrlinger, J. (2024) https://BioRender.com/a64w464

Possible Homo sapiens genes, matched automatically to the figure's text: PTEN, TSC1, TSC2, RHEB, INSR, HABP2
